Pathway figure: Proposed action of plakoglobin in pancreatic ductal adenocarcinoma
Paper: Increased expression of plakoglobin is associated with upregulated MAPK and PI3K/AKT signalling pathways in early resectable pancreatic ductal adenocarcinoma. Ekene Nweke, et al. Oncol Lett. 2020 Jun;19(6):4133-4141. PMC7202312, F3

Caption: Proposed action of plakoglobin in pancreatic ductal adenocarcinoma. Receptor tyrosine kinases such as insulin/insulin-like growth factor-1 transduce signals through the insulin receptor substrate-1, which can either activate the MAPK or PI3K/AKT signalling pathway. There is evidence of crosstalk between RAS and PI3K in some contexts. Plakoglobin has been demonstrated to modulate PI3K by binding to the p85 regulatory subunit and there is also evidence of MAPK modulation by plakoglobin. Levels of plakoglobin are controlled by the E3 ligase Trim32.
